Caption: Main cellular metabolic pathways modulated by CO: mitochondrial metabolism, glycolysis and pentose phosphate pathway. Low levels of CO enhance TCA, improve mitochondrial OXPHOS, increase oxygen consumption and production of ATP. Accordingly, in most of the tested models (cell type and pathophysiological conditions) CO decreases glycolysis. Finally CO modulates redox processes: ROS appear as signaling molecules for CO mode of action and one of the cytoprotective properties of CO is anti-oxidant. Thus it is not surprising that CO also stimulates PPP, a critical pathway responsible to maintaining the reducing capacity of the cell, as well as the cellular nucleotides pool.
Paper: CO-mediated cytoprotection is dependent on cell metabolism modulation. Cláudia Figueiredo-Pereira, et al. Redox Biol. 2020 May;32:101470. PMC7049654, F3
Pathway figure: Main cellular metabolic pathways modulated by CO: mitochondrial metabolism, glycolysis and pentose phosphate pathway
